Relations of Homo sapiens MIR636 in Comparative Toxicogenomics Database, through Pathway Commons

MIR636 is affected by Silver [PMID 26551752]; acrolein [PMID 24812010]; bisphenol A [PMID 36828454]; doxorubicin [PMID 26842497].